microRNA: hsa-miR-4483
Species: Mus musculus
Database: miRTarBase
Content: experimentally tested microRNA to target interactions; genes are those of the organism named

Weak evidence from HITS-CLIP聽, PMID 24038734 (2):
Zswim1, Socs6
